VPA induces M1-M2 polarization of macrophages in response to LPS
Exploring the Drug Repurposing Versatility of Valproic Acid as a Multifunctional Regulator of Innate and Adaptive Immune Cells. Rodolfo Soria-Castro, et al. J Immunol Res. 2019;2019:9678098. PMC6437734, F2

VPA induces M1-M2 polarization of macrophages in response to LPS. VPA polarizes macrophages from the M1 to the M2 immune phenotype in response to the stimulation with LPS by changing the cytokine profile (IL-12, IL-6, and TNF-α are reduced, while IL-10 increases), as well as the pattern of costimulatory molecules (from CD80 to CD86, and inhibiting CD40 expression). Green arrows indicate the processes, molecules, or mediators in the signaling pathway that are augmented and/or promoted by VPA. Red arrows indicate processes, molecules, or mediators in the signaling pathway that are inhibited by VPA.

Possible Homo sapiens genes, matched automatically to the figure's text: CD40, CD80, CD86
Possible Mus musculus genes, matched automatically to the figure's text: Cd40, Cd80, Cd86
